Transcription factor: EAF1 (ELL associated factor 1)
Species: Homo sapiens
Database: OmniPath curated transcription factor targets

Targets, with the resources that list them (1):
- ELL (elongation factor for RNA polymerase II): TRRUST; PMID 16006523
